Inppl1 (MGI:MGI:1333787)
GO-CAM causal activity model. Organism: Mus musculus.

Annotated activities:
- Inppl1 acts causally upstream of or within negative regulation of cell population proliferation [direct assay: PMID 14502564]
- Inppl1 acts causally upstream of or within ruffle assembly [mutant phenotype: PMID 21624956]
- Inppl1 acts causally upstream of or within negative regulation of gene expression [mutant phenotype: PMID 15654325]
- Inppl1 acts causally upstream of or within phosphatidylinositol biosynthetic process [mutant phenotype: PMID 21624956]
- Inppl1 acts causally upstream of or within response to insulin [mutant phenotype: PMID 11343120]
- Inppl1 acts causally upstream of or within post-embryonic development [mutant phenotype: PMID 11343120]
- Inppl1 acts causally upstream of or within lipid metabolic process [mutant phenotype: PMID 15654325]
- Inppl1 acts causally upstream of or within glucose metabolic process [mutant phenotype: PMID 11343120]
- Inppl1 has protein binding; input Shc1 [physical interaction: PMID 14502564]
Other statements:
- Inppl1 (located in cytoplasm) [direct assay: PMID 14502564]
- Inppl1 (located in plasma membrane) [direct assay: PMID 14502564]